PRP11 (SGD:S000002201)
Organism: Saccharomyces cerevisiae S288C
Type: Gene Ontology causal activity model

Annotated activities:
- PRP11 has RNA binding [PMID 8065365]
- PRP11 acts in spliceosomal complex assembly [PMID 8969185]
- PRP11 has zinc ion binding [PMID 30358795]
Other statements:
- PRP11 (part of U2-type prespliceosome) [PMID 16618970]